Pathway figure: Melatonin microbe interactions in plant rhizosphere
Paper: Melatonin microbe interactions in plant rhizosphere. Imad Aijaz, et al. iScience. 2025 Nov 21;28(11). PMC12594940, F4
Text mining of the figure suggests these Homo sapiens genes: PTS, AANAT, COMT, SRI

Caption: Applications of genetically engineered microbes for melatonin productionThis figure presents the metabolic engineering strategies used to construct melatonin-producing microorganisms, focusing on the integration of key biosynthetic pathways including the serotonin biosynthesis route, the tetrahydrobiopterin (BH4) biosynthesis and regeneration cycles, and the S-adenosylmethionine (SAM) cycle. Also, genetic modifications involve the overexpression of genes such as TPH, DDC, AANAT, and ASMT, as well as optimization of cofactor pathways to enhance melatonin yields. The resulting engineered strains have broad potential applications across multiple sectors: in agriculture and plant science (stress tolerance, seed priming, and microbiome engineering), medical biotechnology (psychobiotic development and pharmaceutical melatonin production), neuroscience and mental health (sleep regulation), food technology (functional food and beverage fortification), dermatology (skin microbiome modulation), animal husbandry (probiotic feed additives and reproductive health), industrial biotechnology (biomanufacturing and synthetic biology toolkits), environmental biotechnology (soil health restoration and bioremediation), and climate resilience research (climate-smart bioinoculants). Collectively, these developments highlight genetically engineered microbes as versatile platforms for sustainable melatonin production and market expansion.Created in BioRender. Kwon, E. (2025) https://BioRender.com/bo53unx
